Organisms with evidence: Agrobacterium fabrum str. C58, Klebsiella michiganensis M5al, Escherichia coli str. K-12 substr. MG1655, Glycine max, Arabidopsis thaliana, Klebsiella pneumoniae subsp. pneumoniae MGH 78578
Source: MetaCyc
The source copy stores no step order; order and directions below are inferred from shared metabolites.

Reaction steps:
1. urate + a reduced unknown electron carrier + oxygen => (S)-5-hydroxyisourate + an oxidized unknown electron carrier + H2O (EC 1.14.99.-)
   enzyme: factor-independent urate hydroxylase [Agrobacterium tumefaciens], encoded by puuD (A9CI11); located in membrane
2. (S)-5-hydroxyisourate + H2O => (S)-2-oxo-4-hydroxy-4-carboxy-5-ureidoimidazoline + H+ (EC 3.5.2.17)
   enzyme: hydroxyisourate hydrolase [Klebsiella oxytoca], encoded by hpxT (B5B0J9)
   enzyme: 5-hydroxyisourate hydrolase [Escherichia coli], encoded by hiuH (b1970); located in periplasm (sensu Gram-negative Bacteria)
   enzyme: hydroxyisourate hydrolase [Glycine max], encoded by HIUHase (Q8S3J3); located in peroxisomal lumen
   enzyme: hydroxyisourate hydrolase [Arabidopsis thaliana], encoded by AT5G58220 (At5g58220)
3. H+ + (S)-2-oxo-4-hydroxy-4-carboxy-5-ureidoimidazoline => (S)-(+)-allantoin + CO2 (EC 4.1.1.97)
   enzyme: 5-hydroxy-2-oxo-4-ureido-2,5-dihydro-1H imidazole-5-carboxylate decarboxylase [Klebsiella pneumoniae], encoded by hpxQ (B6D1N6); inhibited by allopurinol (competitive)
   enzyme: OHCU decarboxylase [Arabidopsis thaliana], encoded by AT5G58220 (At5g58220)

Genes (6): puuD, hpxT, hiuH, HIUHase, AT5G58220, hpxQ

Pathway name: urate conversion to allantoin III

Identifier: PWY-7849
Pathway class: Urate Degradation
Expected taxonomic range: Bacteria
Key reactions: factor-independent urate hydroxylase
